Promoting immune evasion by Hippo pathway
Hippo pathway as another oncogenic mediator to promote immune evasion by PD-L1 signaling. Sook-Hee Hong. J Thorac Dis. 2019 Mar;11(Suppl 3):S318-S321. PMC6424728, F1

Promoting immune evasion by Hippo pathway. PKC, protein kinase C; GPCR, G-protein coupled receptor; PKA, protein kinase A; PDK, pyruvate dehydrogenase kinase; EGFR, epidermal growth factor receptor; S1P, sphingosine-1-phosphate.

Candidate Homo sapiens genes, from OCR of the figure and alias matching: EGFR, EGF, CXCR2, CXCL5
